Ubiquinone and other terpenoid-quinone biosynthesis in Cereibacter sphaeroides
Subsystem of Imam2011_RhodobacterSphaeroides_MetabolicNetwork (BioModels MODEL1106220000), a genome-scale metabolic model of Cereibacter sphaeroides. It holds 9 reactions and 9 genes.

1. RXN1409
   Chorismate => 4-Hydroxybenzoate + Pyruvate  (cytosol)
   Genes: ?

2. 4-hydroxybenzoate polyprenyltransferase
   all-trans-Octaprenyldiphosphate + 4-Hydroxybenzoate => 3-Octaprenyl-4-hydroxybenzoate + Diphosphate  (cytosol)
   Genes: RSP_1008

3. 3-octaprenyl-4hydroxybenzoate decarboxylase/carboxy-lyase
   3-Octaprenyl-4-hydroxybenzoate + H => 2-Octaprenylphenol + CO2  (cytosol)
   Genes: RSP_0467 and RSP_0468

4. 2-octaprenylphenol hydroxylase
   2-Octaprenylphenol + Oxygen + NADPH + H => 2-Octaprenyl-6-hydroxyphenol + NADP + H2O  (cytosol)
   Genes: RSP_1337

5. 3-demethylubiquinone-9 3-methyltransferase
   2-Octaprenyl-6-hydroxyphenol + S-Adenosyl-L-methionine <=> 2-Octaprenyl-6-methoxyphenol + S-Adenosyl-L-homocysteine  (cytosol)
   Genes: RSP_1175

6. 2-octaprenyl-6-methoxy-1,4-benzoquinone methylase / demethylmenaquinone methyltransferase
   2-Octaprenyl-6-methoxy-1,4-benzoquinone + S-Adenosyl-L-methionine <=> 2-Octaprenyl-3-methyl-6-methoxy-1,4-benzoquinone + S-Adenosyl-L-homocysteine  (cytosol)
   Genes: RSP_1338

7. 3-demethylubiquinone-9 3-methyltransferase
   2-Octaprenyl-3-methyl-5-hydroxy-6-methoxy-1,4-benzoquinone + S-Adenosyl-L-methionine <=> Ubiquinone + S-Adenosyl-L-homocysteine  (cytosol)
   Genes: RSP_1175

8. 2-octaprenyl-3-methyl-6-methoxy-1,4-benzoquinol hydroxylase / 2-octaprenyl-6-methoxyphenol hydroxylase
   2-Octaprenyl-3-methyl-6-methoxy-1,4-benzoquinone + Oxygen + NADPH + H => 2-Octaprenyl-3-methyl-5-hydroxy-6-methoxy-1,4-benzoquinone + NADP + H2O  (cytosol)
   Genes: RSP_1869 or RSP_1492

9. 2-octaprenyl-3-methyl-6-methoxy-1,4-benzoquinol hydroxylase / 2-octaprenyl-6-methoxyphenol hydroxylase
   2-Octaprenyl-6-methoxyphenol + Oxygen + NADPH => 2-Octaprenyl-6-methoxy-1,4-benzoquinone + NADP + H2O + H  (cytosol)
   Genes: RSP_1869 or RSP_1492